RDX (radixin)
Signalling relations curated in SPIKE. Organism: Homo sapiens.

Upstream: MIR31 inhibits (-) RDX. Luciferase activity assay [Valastyan 2009, PMID 19524507]
Interacts with: ARHGDIA [PMID 9681826]; ITGB2 [PMID 17321526]; IKBKE (Y2H) [PMID 17145710]; HLA-B (Y2H) [PMID 17145710]; MCF2 [PMID 9681826]